Reaction: 7-hydroxy-2-oxindole-3-acetate = 2-oxindole-3-acetate
Not balanced or not checked.
Compounds:
- 7-hydroxy-2-oxindole-3-acetate (MNXM10419; metacycM:7-HYDROXY-2-OXINDOLE-3-ACETIC-ACID), C10H8NO4, charge -1, SMILES O=C([O-])CC1C(=O)NC2=C1C=CC=C2O
- 2-oxindole-3-acetate (MNXM1363657; chebi:188445), C10H8NO3, charge -1, SMILES O=C([O-])CC1C(=O)NC2=C1C=CC=C2

The same reaction in each source database:
- MetaCyc: 2-oxoindole-3-acetate => 7-hydroxy-2-oxindole-3-acetate
- ModelSEED: 2-indolinone-3-acetate = 7-hydroxy-2-indolinone-3-acetic acid

Names: RXN-3182.c

Source identifiers: MetaCyc RXN-3182, ModelSEED rxn23841
MetaNetX MNXR144013
